regulation of target gene expression by NF-kB ( IL-1 signaling pathway (through NF-kappaB) )
Source: INOH, through Pathway Commons. Organism: Homo sapiens.
These relations were computed from reaction records, so a cited paper may support only one of the underlying steps. Where INOH names a whole class, such as kinases, every member is listed, tested or not.

Network:
- Found in complexes with one another: NFKB1, RELA [PMID 9556555, 9738011, 11973130, 12620219, 12972430, 14707079 and 3 more].

Genes (2): NFKB1, RELA